# NrdR regulon

Organism: Thermosynechococcus elongatus BP-1
Source: RegPrecise 3
Regulator type: Transcription factor
Regulation mode: repressor
Size: 1 genes in 1 operons
Method: comparative genomics reconstruction; positions are relative to the first gene's start codon

Regulated operons:
- nrdJ. Site: ACACTACACCTAGTAT at -38 (score 3.8). Genes: nrdJ (tll1327): ribonucleotide reductase (Class II).

Biological process: Deoxyribonucleotide biosynthesis
Effector: Deoxyribonucleotides
Regulator family: NrdR
Regulator locus tag: tlr1861
Regulog: NrdR - Cyanobacteria
